# SCF(COI1) ubiquitin ligase complex, variant CUL2-RBX1A-ASK8
Organism: Arabidopsis thaliana
Complex Portal accession: CPX-1478
Also called: Cullin-RING ubiquitin Ligase 1 complex; Cullin-Really Interesting New Gene E3 Ligase 1; Cullin-RING E3 ubiquitin ligase 1; SCF-COI1 ubiquitin-ligase complex; CRL1 complex; Cullin-RING Ligase 1 complex
Assembly: Heterotetramer

SCF(COI1) is a member of the SCF (Skp1-Cullin-F-box) E3 ubiquitin ligase family, which catalyse the last step of ubiquitination cascade, promoting transfer of ubiquitin from an E2 enzyme to form a covalent bond with a substrate lysine. It perceives jasmonate signal and degrades Jasmonate ZIM Domain (JAZ) proteins, which repress the transcription factor MYC2 (Q39204) that binds to cis-acting elements of jasmonate response genes.

Properties: CUL2 is rigid and elongated and functions as a scaffold in the complex. ASK8 binds to the N-terminal Cullin repeat region 1 of CUL2 (CR1) and acts as an adapter recruiting the F-box protein COI1 which binds jasmonate and the substrate JAZ proteins. RBX1A binds to the C-terminal cullin-homology domain of CUL2 (CH) and recruits the E2 enzyme. N-terminal tri-helical F-box motif of COI1 binds to ASK8 via its C-terminal horseshoe-shaped solenoid domain formed by 18 tandem leucine-rich repeats (LRR). The top surface of the COI1 LRR domain has three long intra-repeat loops (loop-2, loop-12 and loop-14) that are involved in hormone and polypeptide substrate binding. The short Glu200-Val220 sequence of JAZ family protein TIFY10A (Q9LMA8) functions as the JAZ1 degron. Inositol pentakisphosphate functions as a cofactor of COI1 and potentiates jasmonate perception by the complex.

Gene Ontology: jasmonic acid mediated signaling pathway (GO:0009867); response to jasmonic acid (GO:0009753); SCF ubiquitin ligase complex (GO:0019005)

Components:
- jasmonates (CHEBI:24937), 1 copy
- zinc(2+) (CHEBI:29105), 3 copies
- COI1 (Coronatine-insensitive protein 1, UniProt O04197), 1 copy
- RBX1A (RING-box protein 1a, UniProt Q940X7), 1 copy
- ASK8 (SKP1-like protein 8, UniProt Q9LSY1), 1 copy
- CUL2 (Cullin-2, UniProt Q9SRZ0), 1 copy

EC: 2.3.2.27
Evidence: biological system reconstruction evidence based on inference from background scientific knowledge used in manual assertion (ECO:0005547)
References: PMID 21554755, PMID 20927106